Irx5: innate immunity interactions
Curated in InnateDB. Organism: Mus musculus.

Irx5 interacts with Irf8 (physical association; Irx5 dna). chromatin immunoprecipitation array, macrophage, ascites, PMID 21731497